Target: sodium-coupled neutral amino acid transporter 1
Class: transporter
Family: System A-like transporters
Genes: human SLC38A1; mouse Slc38a1; rat Slc38a1

Ligands:
[14C]alanine (non-selective; human)
[3H]alanine (non-selective; human)